peroxiredoxin 5
KEGG ortholog K11187
Symbol: PRDX5
EC: 1.11.1.24

Pathways:
  Peroxisome (map04146)

Functional classification:
  Enzymes > 1. Oxidoreductases > 1.11  Acting on a peroxide as acceptor > 1.11.1  Peroxidases > 1.11.1.24  thioredoxin-dependent peroxiredoxin

Genes in model organisms:
  Homo sapiens (human): PRDX5
  Mus musculus (house mouse): Prdx5
  Drosophila melanogaster (fruit fly): Prx5
  Rattus norvegicus (rat): Prdx5
  Danio rerio (zebrafish): prdx5

Cross-references:
  GO: 0008379

References:
  Seo MS et al. Identification of a new type of mammalian peroxiredoxin that forms an intramolecular disulfide as a reaction intermediate. J Biol Chem 275:20346-54 (2000) doi:10.1074/jbc.M001943200
